S-dimethylaminoarsino-thiosuccinic acid
Homo sapiens, Comparative Toxicogenomics Database, MeSH C552033

S-dimethylaminoarsino-thiosuccinic acid analog results in increased cleavage of protein:
- CASP9, PARP1 (PMID 19468689)

Effects on cell and tissue processes:
- Acetylcysteine inhibits the reaction [S-dimethylaminoarsino-thiosuccinic acid analog results in increased apoptotic process], in HL-60 Cells (PMID 19468689)
- S-dimethylaminoarsino-thiosuccinic acid analog results in increased apoptotic process, in HL-60 Cells (PMID 19468689)
- Dithiothreitol inhibits the reaction [S-dimethylaminoarsino-thiosuccinic acid analog results in decreased cell population proliferation], in Bone Marrow, Fibroblasts, Cell Line, Tumor (PMID 19468689)
- S-dimethylaminoarsino-thiosuccinic acid analog results in decreased cell population proliferation, in HL-60 Cells (PMID 19468689)
- S-dimethylaminoarsino-thiosuccinic acid analog results in decreased cell population proliferation, in Jurkat Cells (PMID 19468689)
- S-dimethylaminoarsino-thiosuccinic acid analog results in decreased cell population proliferation, in Blood, Cell Line, Tumor (PMID 19468689)
- S-dimethylaminoarsino-thiosuccinic acid analog results in decreased cell population proliferation, in Bone Marrow, Fibroblasts, Cell Line, Tumor (PMID 19468689)
- S-dimethylaminoarsino-thiosuccinic acid analog results in decreased cell population proliferation, in Bone Marrow, Cell Line, Tumor (PMID 19468689)
- [Buthionine Sulfoximine results in decreased glutathione biosynthetic process] which results in increased susceptibility to S-dimethylaminoarsino-thiosuccinic acid analog, in Bone Marrow, Fibroblasts, Cell Line, Tumor (PMID 19468689)
- Acetylcysteine inhibits the reaction [S-dimethylaminoarsino-thiosuccinic acid analog results in increased negative regulation of mitotic cell cycle], in HL-60 Cells (PMID 19468689)
- S-dimethylaminoarsino-thiosuccinic acid analog results in increased negative regulation of mitotic cell cycle, in HL-60 Cells (PMID 19468689)
- S-dimethylaminoarsino-thiosuccinic acid analog results in increased negative regulation of mitotic cell cycle, in Bone Marrow, Fibroblasts, Cell Line, Tumor (PMID 19468689)
- S-dimethylaminoarsino-thiosuccinic acid analog affects reactive oxygen species metabolic process, in HL-60 Cells (PMID 19468689)
- S-dimethylaminoarsino-thiosuccinic acid analog affects regulation of mitochondrial membrane potential, in HL-60 Cells (PMID 19468689)
